N-end rule pathway I (prokaryotic)

Organism: Escherichia coli K-12 MG1655
Source: EcoCyc 27.1

Steps:
1. L-leucyl-tRNAleu + an N-terminal L-lysyl-[protein] => a [protein] N-terminal L-leucyl-L-lysine + tRNAleu + H+ (EC 2.3.2.6; LEUCYLTRANSFERASE-RXN)
   enzyme: leucyl-tRNA—protein transferase, encoded by aat (b0885); evidence: experimental, PMID 4909560
2. L-leucyl-tRNAleu + an N-terminal arginyl-[protein] => a [protein] N-terminal L-leucyl-L-arginine + tRNAleu + H+ (EC 2.3.2.6; RXN-17846)
   enzyme: leucyl-tRNA—protein transferase, encoded by aat (b0885); evidence: experimental, PMID 4909560

Genes (9): aat, leuT, leuX, leuU, leuP, leuZ, leuV, leuQ, leuW

Identifier: PWY-7801
Pathway class: Metabolic Clusters; Protein Modification
Linked pathways: a [protein] N-terminal L-leucyl-L-arginine -> recognition by the ClpAP/ClpS protease system; a [protein] N-terminal L-leucyl-L-lysine -> recognition by the ClpAP/ClpS protease system
